Organism: Homo sapiens
Source: CORUM
Cell line: HEK293T cells
Purification: coimmunoprecipitation; fluorescence microscopy; cosedimentation through density gradient
Reference: PMID 20538592

Subunits (3):
- TMEM147 (transmembrane protein 147): BOS complex subunit TMEM147
- NOMO1 (NODAL modulator 1): BOS complex subunit NOMO1
- NCLN (nicalin): BOS complex subunit NCLN

Complex: NCLN-NOMO1-TMEM147 complex
Nicalin (NCLN) and its binding partner NOMO form a complex that was shown to modulate Nodal signaling in developing zebrafish embryos. TMEM147 is a novel core component of the Nicalin-NOMO complex. According to a model for multipass membrane protein biogenesis (PMID: 36261528), nascent membrane proteins trigger not only PAT complex (CORUM-ID 7781) recruitment but also the NCLN-NOMO1-TMEM147 complex and the RAB5IF-TMCO1 complex (CORUM-ID 8796). Since the authors did not specify NOMO, we used isoform NOMO1.
Functions: Golgi membrane; nodal signaling pathway; chaperone-mediated protein folding
